Pathway figure: Scheme representation of ADAM10/17 role in cell release of SEVs
Paper: ADAM Sheddase Activity Promotes the Detachment of Small Extracellular Vesicles From the Plasma Membrane. Chloé Bizingre, et al. J Extracell Vesicles. 2025 Jul 17;14(7). PMC12269338, F5
Text mining of the figure suggests these Homo sapiens genes: PDK1, CD63, CADM1, CDH1

Caption: Scheme representation of ADAM10/17 role in cell release of SEVs. ADAM10/17 promotes the detachment of SEVs from the cell surface by catalysing the cleavage of adhesion proteins (CADM1, E‐Cadherin…) present at the membrane of SEVs. ADAM10/17‐mediated basal release of SEVs depends on a balanced control of 3‐phosphoinositide‐dependent kinase 1 (PDK1) and ERK1/2 signalling pathways converging on 90‐kDa ribosomal S6 kinase‐2 (RSK2), which, in turn, fine‐tunes ADAM17 bioavailability and ADAM10/17 enzymatic activities at the plasma membrane (left). When the PDK1‐RSK2 pathway is inhibited with BX912, the release of SEVs is amplified due to the positive action of ERK1/2‐RSK2 signalling on plasma membrane ADAM shedding activity (middle). When the ERK1/2‐RSK2 pathway is inhibited with PD98059, the release of SEVs is attenuated due to the negative action of PDK1‐RSK2 signalling on plasma membrane ADAM shedding activity (right). CTKD, C‐terminal kinase domain of RSK2; MVB, multivesicular body; NTKD, N‐terminal kinase domain of RSK2
